Organism: Homo sapiens
Source: miRTarBase
Content: experimentally tested microRNA to target interactions; genes are those of the organism named

Repressed targets with strong evidence (3):
- BMI1 (BMI1 proto-oncogene, polycomb ring finger): Luciferase reporter assay; PMID 27611943
- EGFR (epidermal growth factor receptor): Luciferase reporter assay (site CCUCCAUCCCAACAGCCAUGCCC, GCUCCUCUAAUUACACCAUGCCC); Luciferase reporter assay, Western blotting, RNA-seq; PMID 27611943, 32371581
- ERBB2 (erb-b2 receptor tyrosine kinase 2): Luciferase reporter assay, qRT-PCR, Western blot; PMID 28160563

Weak evidence from HITS-CLIP, PMID 19536157 (6):
INCENP, MED7, MRPL41, NOB1, SLC35E2B, SYNDIG1L

Weak evidence from HITS-CLIP, PMID 22927820 (1):
ACOT9

Weak evidence from HITS-CLIP, PMID 23313552 (15):
AGBL5 BPNT1 C6orf141 CCDC77 CPE EIF5A2 GNAS GNE NLK PDE4C RUNDC1 SLC24A4 WARS1 ZBTB8B ZFAND1

Weak evidence from HITS-CLIP, PMID 23706177 (2):
DTX3L, EIF4A3

Weak evidence from HITS-CLIP, PMID 23824327 (49):
OLA1 SPINDOC OSMR MED17 TAS2R5 PLXDC2 ZNF724 BZW1 BROX PTDSS2 RTTN RFTN2 LLGL1 ZYG11B KRABD2 ZNF70 ZNF799 SNTB2 POLA2 URGCP-MRPS24 GPR82 TMCO1 SUGT1 ZNF573 CEP89
EXO5 RBBP9 SCYL3 CD19 AGAP9 TECPR1 ZNF383 ULBP3 CD3D SLC1A5 ALDOA TVP23C TMEM170B CNDP1 FLYWCH2 SFT2D2 CDK4 OMD RUSF1 PLEKHS1 TRIM66 SORD MAP4K2 POLR2D

Weak evidence from HITS-CLIP, PMID 24906430 (1):
- HEBP2 (heme binding protein 2)

Weak evidence from HITS-CLIP, PMID 27418678 (1):
- ZC3H15 (zinc finger CCCH-type containing 15)

Weak evidence from HITS-CLIP, PMID 28735896 (1):
KREMEN1

Weak evidence from PAR-CLIP, PMID 20371350 (8):
CCNT1, ITGB1, MACC1, NUP50, PNISR, ZBTB18, ZNF189, ZNF35

Weak evidence from PAR-CLIP, PMID 21572407 (5):
KANK1 TRIM4 GLO1 PSMG1 MTHFD2

Weak evidence from PAR-CLIP, PMID 22012620 (5):
- GMDS (GDP-mannose 4,6-dehydratase)
- FBXO27 (F-box protein 27)
- PARVB (parvin beta)
- EZR (ezrin)
- KIAA1549L (KIAA1549 like)

Weak evidence from PAR-CLIP, PMID 22100165 (1):
TNFAIP1

Weak evidence from PAR-CLIP, PMID 22291592 (3):
CD180, NKX2-5, PTCHD4

Weak evidence from PAR-CLIP, PMID 23446348 (20):
- A1CF (APOBEC1 complementation factor)
- ARHGAP11A (Rho GTPase activating protein 11A)
- ARPP19 (cAMP regulated phosphoprotein 19)
- CALM3 (calmodulin 3)
- DNAJC10 (DnaJ heat shock protein family (Hsp40) member C10)
- ENPP6 (ectonucleotide pyrophosphatase/phosphodiesterase 6)
- FAM241A (family with sequence similarity 241 member A)
- FOS (Fos proto-oncogene, AP-1 transcription factor subunit)
- GPR137C (G protein-coupled receptor 137C)
- ISCA2 (iron-sulfur cluster assembly 2)
- KCTD15 (potassium channel tetramerization domain containing 15)
- LDHD (lactate dehydrogenase D)
- LEAP2 (liver enriched antimicrobial peptide 2)
- NUP42 (nucleoporin 42)
- PRIM1 (DNA primase subunit 1)
- RAB32 (RAB32, member RAS oncogene family)
- SOX4 (SRY-box transcription factor 4)
- SULT1B1 (sulfotransferase family 1B member 1)
- TMEM145 (transmembrane protein 145)
- ZNF321P (zinc finger protein 321, pseudogene)

Weak evidence from PAR-CLIP, PMID 23592263 (23):
- ANKHD1-EIF4EBP3 (ANKHD1-EIF4EBP3 readthrough)
- CRTAP (cartilage associated protein)
- CWC25 (CWC25 spliceosome associated protein)
- EIF4EBP3 (eukaryotic translation initiation factor 4E binding protein 3)
- FNDC3B (fibronectin type III domain containing 3B)
- GPRC5A (G protein-coupled receptor class C group 5 member A)
- ITPRIP (inositol 1,4,5-trisphosphate receptor interacting protein)
- LARP4B (La ribonucleoprotein 4B)
- MAZ (MYC associated zinc finger protein)
- MGAT5B (alpha-1,6-mannosylglycoprotein 6-beta-N-acetylglucosaminyltransferase B)
- POTEG (POTE ankyrin domain family member G)
- POTEM (POTE ankyrin domain family member M)
- RAB36 (RAB36, member RAS oncogene family)
- RAC1 (Rac family small GTPase 1)
- SDE2 (spliceosome associated SDE2)
- SYNJ2BP (synaptojanin 2 binding protein)
- TAGLN2 (transgelin 2)
- TCOF1 (treacle ribosome biogenesis factor 1)
- TMEM184C (transmembrane protein 184C)
- TTC39C (tetratricopeptide repeat domain 39C)
- TXNDC16 (thioredoxin domain containing 16)
- ZNF317 (zinc finger protein 317)
- ZNF786 (zinc finger protein 786)

Weak evidence from PAR-CLIP, PMID 24398324 (2):
- CLDN12 (claudin 12)
- EBAG9 (estrogen receptor binding site associated antigen 9)

Weak evidence from PAR-CLIP, PMID 26701625 (11):
ABL1, CNNM3, DDA1, EEIG1, EPHA2, GINS3, RHBDF2, RPL18A, SEMA6B, SH3RF2, TRMT5

Weak evidence from PAR-CLIP, PMID 27292025 (14):
FDXACB1 ALOX5AP TXNL4B SACK1F PUS10 ASPA HOMEZ ZSCAN22 QTRT2 RPL14 DSTYK ZNF805 INAFM1 NUDT3

microRNA: hsa-miR-3622b-5p
